MNXR163003: Efflux of Torasemide-M1 into hepatic vein

Reaction: hydroxy torasemide (MNXM1102062) [side 1] + chloride (MNXM735978) [side 2] = hydroxy torasemide (MNXM1102062) [side 2] + chloride (MNXM735978) [side 1]
Mass and charge balanced. Transport between compartments.
Compounds:
- hydroxy torasemide (MNXM1102062; chebi:155897), C16H20N4O4S, charge 0, SMILES CC(C)NC(=O)NS(=O)(=O)C1=C(NC2=CC(CO)=CC=C2)C=CN=C1
- chloride (MNXM735978; chebi:17996), Cl, charge -1, SMILES [Cl-]

The same reaction in each source database:
- BiGG TMDM1OATt (Efflux of Torasemide-M1 into hepatic vein): Chloride [cytosol] + Torasemide-M1 [extracellular] = Chloride [extracellular] + Torasemide-M1 [cytosol]
